# Ceftizoxime sodium
KEGG compound C08118

Properties
- Formula: C13H12N5O5S2. Na
- Exact mass: 405.0178
- Mol weight: 405.39

Comment
- Same as: D00923

Cross-references
- CAS: 68401-82-1
- PubChem: 10318
- ChEBI: 3512
- NIKKAJI: J18.749F
